gatad2b (ZFIN:ZDB-GENE-060503-655)
Organism: Danio rerio
Type: Gene Ontology causal activity model

Annotated activities:
- gatad2b acts causally upstream of or within negative regulation of smoothened signaling pathway [PMID 25403183]